ech-8, Protein ECH-8 (Caenorhabditis elegans)
=============================================

Lipid-related gene in the LIPID MAPS Proteome Database (LMP008237). Gene ID 177905. UniProt O17761.

Synonyms: CELE_F01G10.2
GO function: 3-hydroxyacyl-CoA dehydrogenase activity (IEA); coenzyme binding (IEA)
GO process: fatty acid metabolic process (IEA)
Domains: 3-hydroxyacyl-CoA dehydrogenase, C-terminal; 3-hydroxyacyl-CoA dehydrogenase, NAD binding; 6-phosphogluconate dehydrogenase, C-terminal-like; Dehydrogenase, multihelical; NAD(P)-binding domain